palmitoyl phosphate (cpd34493) in ModelSEED biochemistry

formula C16H31O5P, charge -2, mass 334.392; SMILES CCCCCCCCCCCCCCCC(=O)OP(=O)([O-])[O-]; InChIKey KUIJPSLAGAQZTC-UHFFFAOYSA-L

Synonyms: hexadecanoyl phosphate; palmitoyl phosphate(2-)

MetaCyc CPD-17617; ChEBI 138436

Formed in:
- ATP + Palmitate <=> ADP + palmitoyl phosphate (rxn47923)
- Phosphate + H+ + hexadecanoyl-acp <=> ACP + palmitoyl phosphate (rxn53798)
Consumed in:
- Glycerol-3-phosphate + palmitoyl phosphate <=> Phosphate + 1-Palmitoylglycerol 3-phosphate (rxn53799)